A KEGG ortholog group

[Pathways]
* SNARE interactions in vesicular transport (map04130)

[Diseases]
* Familial hemophagocytic lymphohistiocytosis (H00109)

[Functional classification]
* KEGG Orthology (KO) > Brite Hierarchies > Protein families: genetic information processing > Membrane trafficking
* Membrane trafficking > SNARE > Syntaxin (Qa) > Stx-PM

The ortholog described above: syntaxin 11
KEGG ortholog K08487
Symbol: STX11

[Genes in model organisms]
* Homo sapiens (human): STX19, STX11
* Mus musculus (house mouse): Stx19, Stx11
* Rattus norvegicus (rat): Stx11, Stx19
* Danio rerio (zebrafish): stx11b.2, stx11b.1, stx11a, stx19

[References]
* Tang BL et al. Syntaxin 11: a member of the syntaxin family without a carboxyl terminal transmembrane domain. Biochem Biophys Res Commun 245:627-32 (1998) PMID:9571206
